MNXR96539: CDIPTr 18 1 20 4

Reaction: CMP + Pail hs 18 1 20 4 = myo-inositol + Cdpdag hs 18 1 20 4
Not balanced or not checked.

The same reaction in each source database:
- BiGG CDIPTr_18_1_20_4 (CDIPTr 18 1 20 4): CMP C9H12N3O8P + H+ + Pail hs 18 1 20 4[c] = Myo-Inositol + Cdpdag hs 18 1 20 4[c]
